Pathway: L-arginine degradation via ADI pathway
Organism: Vibrio cholerae serotype O1 (strain M66-2)

Class: Amino-acid degradation

Sub-pathway: carbamoyl phosphate from L-arginine
Step 1 of 2: Arginine deiminase, gene arcA (VCM66_0408), UniProt C3LRF4, EC 3.5.3.6
  L-arginine + H2O = L-citrulline + NH4(+) [RHEA:19597]
  Location: Cytoplasm
  Evidence for the pathway: by sequence model
Step 2 of 2: Ornithine carbamoyltransferase, gene arcB (VCM66_2430), UniProt C3LR49, EC 2.1.3.3
  carbamoyl phosphate + L-ornithine = L-citrulline + phosphate + H(+) [RHEA:19513]
  Location: Cytoplasm
  Function: Reversibly catalyzes the transfer of the carbamoyl group from carbamoyl phosphate (CP) to the N(epsilon) atom of ornithine (ORN) to produce L-citrulline.
  Evidence for the pathway: by sequence model
